MIS18A (MIS18 kinetochore protein homolog A (S. pombe))
Signalling relations curated in SPIKE. Organism: Homo sapiens.

- Interacts with: NDEL1 (Y2H) [PMID 17043677, 17145710]